Organism: Homo sapiens

Regulation collected from pathway and interaction resources:
- AR (Androgen receptor) regulates transcription of [this gene product] [HTRIdb; PMID 20610535]
- Binding partners, no direction known: C1orf94 [HPRD, IntAct; PMID 16189514, 25416956, 32814053]; EWSR1 [HPRD, IntAct, SPIKE; PMID 16189514, 21988832, 25416956, 16713569]; HGS [HINT, IntAct; PMID 26871637, 25416956]; LENG8 [HuRI, IntAct, SPIKE; PMID 19060904, 32296183]; PDCD6 [HPRD, SPIKE; PMID 16189514]; TFG [HuRI, IntAct; PMID 25416956, 32296183]; UBE2I [HPRD, SPIKE; PMID 16189514, 16713569]; VPS37C [HuRI, IntAct; PMID 25416956, 32296183]

Intercellular roles and location: intracellular

Target: MAPK1IP1L
Identifier: Q8NDC0
Protein name: MAPK-interacting and spindle-stabilizing protein-like